Pathway: 7-cyano-7-deazaguanine biosynthesis
Organism: Hyphomonas neptunium (strain ATCC 15444)

Class: Purine metabolism

Member: 7-cyano-7-deazaguanine synthase, gene queC (HNE_0531), UniProt Q0C4T2, EC 6.3.4.20
  7-carboxy-7-carbaguanine + NH4(+) + 2 ATP => 7-cyano-7-carbaguanine + 2 AMP + 2 diphosphate + 2 H(+) [RHEA:27982]
  7-carboxy-7-carbaguanine + ATP + H(+) => 7-carboxyadenylyl-7-carbaguanine + diphosphate [RHEA:85175]
  7-carboxyadenylyl-7-carbaguanine + NH4(+) => 7-amido-7-carbaguanine + AMP + 2 H(+) [RHEA:85179]
  7-amido-7-carbaguanine + ATP => 7-iminomethyladenylyl-7-carbaguanine + diphosphate [RHEA:85183]
  7-iminomethyladenylyl-7-carbaguanine => 7-cyano-7-carbaguanine + AMP + H(+) [RHEA:85187]
  Cofactors: Zn(2+)
  Evidence for the pathway: by sequence model
